Text mining of the figure suggests these Homo sapiens genes: EGF, GSK3B, APC, CTNNB1, SMAD4
Text mining of the figure suggests these Mus musculus genes: Egf, Gsk3b, Apc, Ctnnb1, Smad4

Caption: Aberrant glycosylation of cell surface receptors, growth factors, and transmembrane proteins activates various intracellular signaling pathways such as Wnt/β-catenin, Notch, TGFβ/Smad, PI3K/Akt, Integrin-mediated FAK signaling in tumor cells. Aberrant glycosylation of Wnt ligand promotes nuclear translocation of β-catenin and enhance cell-cell adhesion and metastasis. The presence of modified N-glycans on TGF-β ligand modulates cell-matrix interaction and promote EMT. Altered glycosylation of Notch ligand promotes cancer cell survival and stem cell proliferation. Aberrant glycosylation of integrins activates FAK signaling pathway and promotes ECM remodeling. Altered glycosylation of EGF receptors promotes genomic stability and cancer stemness.
Paper: Altered glycosylation in cancer: A promising target for biomarkers and therapeutics. Divya Thomas, et al. Biochim Biophys Acta Rev Cancer. ;1875(1):188464-188464. PMC7855613, F4
Pathway figure: Glycosylation in oncogenic signaling pathways
